Automatic matches of the figure's words to Homo sapiens gene names (unchecked): WNT5A, WNT11, WIF1, RHOA, RAC1, DKK2

Caption: The inhibition of the non-canonical Wnt signaling pathway by WIF1. PCP, planar cell polarity; JNK, c-Jun N-terminal kinase
Paper: WIF1 and DKK3 in prostate cancer: from molecular pathways to therapeutic targets: a narrative review. Zhiliang Xia, et al. Transl Androl Urol. 2024 Nov 28;13(11). PMC11650354, F2
Pathway figure: Inhibition of the non-canonical Wnt signaling pathway by WIF1
